A compound

[Properties]
* Formula: C21H27ClN2O3
* Exact mass: 390.171
* Mol weight: 390.9037

Name of this compound: Compound II(R/S)
KEGG compound C06492
Also called: 5-(7-(6-Chloro-4-(5-hydro-4-methyl-2-oxazolyl)phenoxy)heptyl)-3-methylisoxazole

[Cross-references]
* PubChem: 8723
* ChEBI: 3844
* NIKKAJI: J2.762.279H
